Compound: L-Asparagine
KEGG compound C00152
Also called: 2-Aminosuccinamic acid

Properties:
- Formula: C4H8N2O3
- Exact mass: 132.0535
- Mol weight: 132.12

Reactions:
- ATP + L-Aspartate + Ammonia <=> ADP + Orthophosphate + L-Asparagine (R00482, EC 6.3.1.4)
- ATP + L-Aspartate + Ammonia <=> AMP + Diphosphate + L-Asparagine (R00483, EC 6.3.1.1, 6.3.5.4)
- L-Asparagine + H2O <=> L-Aspartate + Ammonia (R00485, EC 3.5.1.1, 3.5.1.38)
- ATP + L-Aspartate + L-Glutamine + H2O <=> AMP + Diphosphate + L-Asparagine + L-Glutamate (R00578, EC 6.3.5.4)
- N4-(Acetyl-beta-D-glucosaminyl)asparagine + H2O <=> N-Acetyl-D-glucosamine + L-Asparagine (R01266, EC 3.2.2.11)
- L-Asparagine <=> 3-Cyano-L-alanine + H2O (R01267, EC 3.5.5.4, 4.2.1.65)
- L-Asparagine + 2-Oxo acid <=> 2-Oxosuccinamate + L-Amino acid (R01346, EC 2.6.1.14)
- L-Asparagine + Hydroxylamine <=> Ammonia + beta-L-Aspartylhydroxamate (R01485, EC 2.3.2.7)
- ATP + L-Asparagine + tRNA(Asn) <=> AMP + Diphosphate + L-Asparaginyl-tRNA(Asn) (R03648, EC 6.1.1.22)
- L-Asparagine + 2-Oxoglutarate + Oxygen <=> (2S,3S)-3-Hydroxyasparagine + Succinate + CO2 (R10446, EC 1.14.11.39)

Pathways:
- Alanine, aspartate and glutamate metabolism (map00250)
- Cyanoamino acid metabolism (map00460)
- Aminoacyl-tRNA biosynthesis (map00970)
- Biosynthesis of plant secondary metabolites (map01060)
- Metabolic pathways (map01100)
- Biosynthesis of secondary metabolites (map01110)
- Biosynthesis of amino acids (map01230)
- Protein digestion and absorption (map04974)
- Mineral absorption (map04978)
- Central carbon metabolism in cancer (map05230)

Classification:
- Compounds with biological roles > Peptides > Amino acids > Common amino acids

Cross-references:
- CAS: 70-47-3
- PubChem: 3452
- KNApSAcK: C00001341 C00034027
- PDB-CCD: 41Q[PDBj] ASN[PDBj]
- NIKKAJI: J9.178B
